Category: ATP-dependent PFK group I
Organism: Homo sapiens
Source: UniProt family, subfamily

Members (3):
- PFKL, PFKM, PFKP